MNXR108838: ATP:[DNA-directed RNA polymerase] phosphotransferase

Reaction: [DNA-directed RNA polymerase] + ATP = Phospho-[DNA-directed RNA polymerase] + ADP
Not balanced or not checked.
EC numbers: 2.7.11.23 ([RNA-polymerase]-subunit kinase)

The same reaction in each source database:
- KEGG R04358 (ATP:[DNA-directed RNA polymerase] phosphotransferase): ATP + [DNA-directed RNA polymerase] <=> ADP + Phospho-[DNA-directed RNA polymerase]
- ModelSEED rxn06662 (ATP:[DNA-directed RNA polymerase] phosphotransferase; R04358): ATP + [RNA polymerase] = ADP + Phospho-[DNA-directed RNA polymerase]
